A KEGG ortholog group

Functional classification
KEGG Orthology (KO) > Not Included in Pathway or Brite > Unclassified: genetic information processing > Viral proteins

Name of this ortholog: Prasinovirus NTPase/helicase
KEGG ortholog K26919
